L-proline biosynthesis in Shigella flexneri serotype 5b (strain 8401)

Class: Amino-acid biosynthesis

Sub-pathway: L-glutamate 5-semialdehyde from L-glutamate
Step 1 of 2: Glutamate 5-kinase, gene proB (SFV_0286), UniProt Q0T7R5, EC 2.7.2.11
  L-glutamate + ATP = L-glutamyl 5-phosphate + ADP [RHEA:14877]
  Location: Cytoplasm
  Function: Catalyzes the transfer of a phosphate group to glutamate to form L-glutamate 5-phosphate.
  Evidence for the pathway: by sequence model
Step 2 of 2: Gamma-glutamyl phosphate reductase, gene proA (SFV_0285), UniProt Q0T7R6, EC 1.2.1.41
  L-glutamate 5-semialdehyde + phosphate + NADP(+) = L-glutamyl 5-phosphate + NADPH + H(+) [RHEA:19541]
  Location: Cytoplasm
  Evidence for the pathway: by sequence model
